ProsA, Cytochrome P450 (MITE MITE0000168; genpept WPM83320.1)

Organism: Phaeosphaeria sp. TTI001159
Cluster: Roseopurpurin C, Roseopurpurin D, Roseopurpurin G (MIBiG BGC0003094)
Cofactors: Heme, Fe
Auxiliary enzymes: ProsC (Short-chain dehydrogenase/reductase)

Reaction 1: oxidation. ProsA works in concert with SDR ProsC to yield the pathway intermediate. Order of reactions is not clear from experimental data. Overexpression of either ProsA or ProsC alone does not yield any product.
  Cc1cc(O)c(C)c2c1Oc1c(C)c(O)cc(C)c1C(=O)O2 => CC1=C2OC(=O)c3c(C)cc(O)c(C)c3O[C@@H]2[C@@](C)(O)[C@H](O)C1=O [intermediate]
  reaction SMARTS: [#6:5]-[c:9]1[c:8][c:7](-[#8:4])[c:11](-[#6:6])[c:12]2-[#8:13]-[#6:15](=[O:14])-[c:20]3[c:25](-[#6:17])[c:24][c:23](-[#8:19])[c:22](-[#6:16])[c:21]3-[#8:18]-[c:10]12>>[#6:6]-[#6:11]-1=[#6:12]-2-[#8:13]-[#6:15](=[O:14])-[c:20]3[c:25](-[#6:17])[c:24][c:23](-[#8:19])[c:22](-[#6:16])[c:21]3-[#8:18]-[#6@@H:10]-2[C@@:9]([#6:5])([#8:27])[#6@H:8](-[#8:26])-[#6:7]-1=[O:4] 
  evidence: Heterologous expression; doi:10.1073/pnas.2310522120

References: doi:10.1073/pnas.2310522120